BioModels MODEL2307050001: Sobotta2017 - IL-6-induced JAK1-STAT3-signaling

Publication: PMID 29062282

Here we present a mathematical model of IL-6-induced JAK1-STAT3 signaling that quantitatively links physiological IL-6 concentrations to the dynamics of IL-6-induced signal transduction and expression of target genes in hepatocytes. The mathematical model consists of coupled ordinary differential equations (ODE) and the model parameters were estimated by a maximum likelihood approach, whereas identifiability of the dynamic model parameters was ensured by the Profile Likelihood. Using model simulations coupled with experimental validation we could optimize the long-term impact of the JAK-inhibitor Ruxolitinib, a therapeutic compound that is quickly metabolized.

Compartments: cyt (size 12.67); nuc (size 0.5)

Species
- Unphosphorylated receptor: symbol JAK1_gp130; in cyt; initial 0.555215
- Phosphorylated JAK1 receptor: symbol pJAK1_gp130; in cyt; initial 0.000488088
- Active receptor: symbol pJAK1_pgp130; in cyt; initial 0.00317811
- Unphosphorylated cytoplasmic STAT3: symbol STAT3; in cyt; initial 28.926
- Phosphorylated STAT3: symbol tpSTAT3; in cyt; initial 0.832162
- Unphosphorylated nuclear STAT3: symbol nSTAT3; in nuc; initial 25.8698
- SOCS3 transcriptional delay [nuc]: symbol nSOCS3RNA1; initial 0.00282884
- SOCS3 transcriptional delay [nuc]: symbol nSOCS3RNA2; initial 0.00282884
- SOCS3 transcriptional delay [nuc]: symbol nSOCS3RNA3; initial 0.00282884
- SOCS3 transcriptional delay [nuc]: symbol nSOCS3RNA4; initial 0.00282884
- SOCS3 transcriptional delay [nuc]: symbol nSOCS3RNA5; initial 0.00282884
- SOCS3 mRNA: symbol SOCS3RNA; in cyt; initial 0.000111649
- SOCS3 protein: symbol SOCS3; in cyt; initial 0.0256011
- IL33 transcriptional delay [nuc]: symbol nIL33RNA1; initial 0.00601884
- IL33 transcriptional delay [nuc]: symbol nIL33RNA2; initial 0.00601884
- IL33 transcriptional delay [nuc]: symbol nIL33RNA3; initial 0.00601884
- IL33 transcriptional delay [nuc]: symbol nIL33RNA4; initial 0.00601884
- IL33 transcriptional delay [nuc]: symbol nIL33RNA5; initial 0.00601884
- CXCL10 transcriptional delay [nuc]: symbol nCXCL10RNA1; initial 1.48033e-13
- CXCL10 transcriptional delay [nuc]: symbol nCXCL10RNA2; initial 1.48033e-13
- CXCL10 transcriptional delay [nuc]: symbol nCXCL10RNA3; initial 1.48033e-13
- FGG transcriptional delay [nuc]: symbol nFGGRNA1; initial 5.12992e-05
- FGG transcriptional delay [nuc]: symbol nFGGRNA2; initial 5.12992e-05
- FGG transcriptional delay [nuc]: symbol nFGGRNA3; initial 5.12992e-05
- FGG transcriptional delay [nuc]: symbol nFGGRNA4; initial 5.12992e-05
- FGG transcriptional delay [nuc]: symbol nFGGRNA5; initial 5.12992e-05
- HP transcriptional delay: symbol nHPRNA1; in nuc; initial 0.0131686
- HPX transcriptional delay: symbol nHPXRNA1; in nuc; initial 7.07807
- CXCL10 mRNA: symbol CXCL10RNA; in cyt; initial 5.84498e-15
- FGG mRNA: symbol FGGRNA; in cyt; initial 3.17242e-05
- HAMP mRNA: symbol HAMPRNA; in cyt; initial 0.00885583
- IL33 mRNA: symbol IL33RNA; in cyt; initial 0.0291135
- APCS mRNA: symbol APCSRNA; in cyt; initial 9.14111e-07
- HP mRNA: symbol HPRNA; in cyt; initial 0.000513701
- HPX mRNA: symbol HPXRNA; in cyt; initial 0.279058

Reactions
1. Receptor production: (nothing) => Unphosphorylated receptor
   rate = cyt * (-gp130_pro) * (ActD - 1)
2. Receptor degradation: Unphosphorylated receptor => (nothing)
   rate = cyt * JAK1_gp130 * gp130_deg
3. Receptor degradation: Active receptor => (nothing)
   rate = cyt * gp130_deg * pJAK1_pgp130
4. Receptor degradation: Phosphorylated JAK1 receptor => (nothing)
   rate = cyt * gp130_deg * pJAK1_gp130
5. Activation of the JAK1 receptor: Unphosphorylated receptor => Phosphorylated JAK1 receptor
   rate = cyt * JAK1_gp130 * (jak1_act_basal / scale_pgp130_wb_bohl_hep_2005_07_26_Pulse5min + IL6 * jak1_act_il6 / scale_pgp130_wb_bohl_hep_2005_07_26_Pulse5min) / (Ruxolitinib * jak1_inh_ruxolitinib + 1)
6. Activation of the gp130 subunit: Phosphorylated JAK1 receptor => Active receptor
   rate = cyt * gp130_act_jak1 * pJAK1_gp130 / (Ruxolitinib * jak1_inh_ruxolitinib + 1)
7. Receptor dephosphorylation: Phosphorylated JAK1 receptor => Unphosphorylated receptor
   rate = cyt * jak1_gp130_dea * pJAK1_gp130
8. Receptor dephosphorylation: Active receptor => Unphosphorylated receptor
   rate = cyt * jak1_gp130_dea * pJAK1_pgp130
9. SOCS3 mediated degradation: Unphosphorylated receptor + SOCS3 protein => (nothing)
   rate = cyt * JAK1_gp130 * SOCS3 * socs3_assoc
10. SOCS3 mediated degradation: Phosphorylated JAK1 receptor + SOCS3 protein => (nothing)
   rate = cyt * SOCS3 * pJAK1_gp130 * socs3_assoc
11. SOCS3 mediated degradation: Active receptor + SOCS3 protein => (nothing)
   rate = cyt * SOCS3 * pJAK1_pgp130 * socs3_assoc
12. Import of unphosphorylated STAT3: Unphosphorylated cytoplasmic STAT3 => Unphosphorylated nuclear STAT3
   rate = cyt * STAT3 * stat3_imp
13. Export of unphosphorylated STAT3: Unphosphorylated nuclear STAT3 => Unphosphorylated cytoplasmic STAT3
   rate = nuc * nSTAT3 * stat3_exp
14. STAT3 phosphorylation and dimerization: Unphosphorylated cytoplasmic STAT3 => Phosphorylated STAT3
   modifiers: SOCS3 protein, Active receptor
   rate = cyt * STAT3 * pJAK1_pgp130 * stat3_act_gp130 * scale_pgp130_wb_bohl_hep_2005_07_26_Pulse5min / ((SOCS3 * stat3_inh_socs3 + 1) * (Stattic * stat3_inh_stattic + 1))
15. STAT3 import and deactivation: Phosphorylated STAT3 => Unphosphorylated nuclear STAT3
   rate = cyt * stat3_imp * tpSTAT3 * (f_pstat3_imp + 1)
16. Initiation of SOCS3 mRNA transcription: (nothing) => SOCS3 transcriptional delay [nuc] (nSOCS3RNA1)
   modifier: Phosphorylated STAT3
   rate = nuc * (-socs3rna_pro * (ActD - 1) * (25.34 * stat3_imp * tpSTAT3 * (f_pstat3_imp + 1))^socs3rna_hill) / scale_socs3_qpcr_braun_hep_2013_07_08_qPCR_Socs3_Stat3
17. SOCS3 transcriptional delay SOCS3: SOCS3 transcriptional delay [nuc] (nSOCS3RNA1) => SOCS3 transcriptional delay [nuc] (nSOCS3RNA2)
   rate = nuc * nSOCS3RNA1 * socs3rna_delay
18. SOCS3 transcriptional delay: SOCS3 transcriptional delay [nuc] (nSOCS3RNA2) => SOCS3 transcriptional delay [nuc] (nSOCS3RNA3)
   rate = nuc * nSOCS3RNA2 * socs3rna_delay
19. SOCS3 transcriptional delay: SOCS3 transcriptional delay [nuc] (nSOCS3RNA3) => SOCS3 transcriptional delay [nuc] (nSOCS3RNA4)
   rate = nuc * nSOCS3RNA3 * socs3rna_delay
20. SOCS3 transcriptional delay: SOCS3 transcriptional delay [nuc] (nSOCS3RNA4) => SOCS3 transcriptional delay [nuc] (nSOCS3RNA5)
   rate = nuc * nSOCS3RNA4 * socs3rna_delay
21. SOCS3 transcriptional delay: SOCS3 transcriptional delay [nuc] (nSOCS3RNA5) => SOCS3 mRNA
   rate = nuc * nSOCS3RNA5 * socs3rna_delay
22. SOCS3 mRNA degradation: SOCS3 mRNA => (nothing)
   rate = cyt * SOCS3RNA * socs3rna_des
23. SOCS3 mRNA translation: (nothing) => SOCS3 protein
   modifier: SOCS3 mRNA (raises the rate)
   rate = cyt * SOCS3RNA * socs3_pro * scale_socs3_qpcr_braun_hep_2013_07_08_qPCR_Socs3_Stat3
24. SOCS3 degradation: SOCS3 protein => (nothing)
   rate = cyt * SOCS3 * socs3_des
25. Initiation of CXCL10 mRNA transcription: (nothing) => CXCL10 transcriptional delay [nuc] (nCXCL10RNA1)
   modifier: Phosphorylated STAT3
   rate = nuc * (-cxcl10rna_pro * (ActD - 1)) / (scale_cxcl10_qpcr_braun_calibration_hep_2011_06_06_qPCR_140109_IL6DR_1h_CXCL10 * ((0.0394633 * cxcl10rna_ka / (stat3_imp * tpSTAT3 * (f_pstat3_imp + 1)))^cxcl10rna_hill + 1))
26. Initiation of FGG mRNA transcription: (nothing) => FGG transcriptional delay [nuc] (nFGGRNA1)
   modifier: Phosphorylated STAT3
   rate = nuc * (-fggrna_pro * (ActD - 1)) / (scale_fgg_qpcr_braun_calibration_hep_2014_01_13_IL6DR_6h_Replicate1 * ((0.0394633 * fggrna_ka / (stat3_imp * tpSTAT3 * (f_pstat3_imp + 1)))^fggrna_hill + 1))
27. Initiation of HAMP mRNA transcription: (nothing) => HAMP mRNA
   modifier: Phosphorylated STAT3
   rate = cyt * (-hamprna_pro * (ActD - 1)) / (scale_hamp_qpcr_braun_calibration_hep_2014_01_13_IL6DR_6h_Replicate1 * ((0.0394633 * hamprna_ka / (stat3_imp * tpSTAT3 * (f_pstat3_imp + 1)))^hamprna_hill + 1))
28. Initiation of APCS mRNA transcription: (nothing) => APCS mRNA
   modifier: Phosphorylated STAT3
   rate = cyt * (-apcsrna_pro * (ActD - 1)) / (scale_apcs_qpcr_braun_calibration_hep_2014_01_27_IL6DR_24h_Replicate1 * ((0.0394633 * apcsrna_ka / (stat3_imp * tpSTAT3 * (f_pstat3_imp + 1)))^apcsrna_hill + 1))
29. Initiation of HP mRNA transcription: (nothing) => HP transcriptional delay
   modifier: Phosphorylated STAT3
   rate = nuc * (-hprna_pro * (ActD - 1)) / (scale_hp_qpcr_braun_calibration_hep_2014_01_27_IL6DR_24h_Replicate1 * ((0.0394633 * hprna_ka / (stat3_imp * tpSTAT3 * (f_pstat3_imp + 1)))^hprna_hill + 1))
30. Initiation of HPX mRNA transcription: (nothing) => HPX transcriptional delay
   modifier: Phosphorylated STAT3
   rate = nuc * (-hpxrna_pro * (ActD - 1) * (25.34 * stat3_imp * tpSTAT3 * (f_pstat3_imp + 1))^hpxrna_hill) / scale_hpx_qpcr_braun_calibration_hep_2014_01_27_IL6DR_24h_Replicate1
31. CXCL10 transcriptional delay: CXCL10 transcriptional delay [nuc] (nCXCL10RNA1) => CXCL10 transcriptional delay [nuc] (nCXCL10RNA2)
   rate = nuc * cxcl10rna_delay * nCXCL10RNA1
32. CXCL10 transcriptional delay: CXCL10 transcriptional delay [nuc] (nCXCL10RNA2) => CXCL10 transcriptional delay [nuc] (nCXCL10RNA3)
   rate = nuc * cxcl10rna_delay * nCXCL10RNA2
33. CXCL10 transcriptional delay: CXCL10 transcriptional delay [nuc] (nCXCL10RNA3) => CXCL10 mRNA
   rate = nuc * cxcl10rna_delay * nCXCL10RNA3
34. HPX transcriptional delay: HPX transcriptional delay => HPX mRNA
   rate = nuc * hpxrna_delay * nHPXRNA1
35. HP transcriptional delay: HP transcriptional delay => HP mRNA
   rate = nuc * hprna_delay * nHPRNA1
36. FGG transcriptional delay: FGG transcriptional delay [nuc] (nFGGRNA1) => FGG transcriptional delay [nuc] (nFGGRNA2)
   rate = nuc * fggrna_delay * nFGGRNA1
37. FGG transcriptional delay: FGG transcriptional delay [nuc] (nFGGRNA2) => FGG transcriptional delay [nuc] (nFGGRNA3)
   rate = nuc * fggrna_delay * nFGGRNA2
38. FGG transcriptional delay: FGG transcriptional delay [nuc] (nFGGRNA3) => FGG transcriptional delay [nuc] (nFGGRNA4)
   rate = nuc * fggrna_delay * nFGGRNA3
39. FGG transcriptional delay: FGG transcriptional delay [nuc] (nFGGRNA4) => FGG transcriptional delay [nuc] (nFGGRNA5)
   rate = nuc * fggrna_delay * nFGGRNA4
40. FGG transcriptional delay: FGG transcriptional delay [nuc] (nFGGRNA5) => FGG mRNA
   rate = nuc * fggrna_delay * nFGGRNA5
41. Initiation of IL33 mRNA transcription: (nothing) => IL33 transcriptional delay [nuc] (nIL33RNA1)
   modifier: Phosphorylated STAT3
   rate = nuc * (-il33rna_pro * (ActD - 1) * (25.34 * stat3_imp * tpSTAT3 * (f_pstat3_imp + 1))^il33rna_hill) / scale_il33_qpcr_braun_calibration_hep_2014_01_13_IL6DR_6h_Replicate1
42. IL33 transcriptional delay: IL33 transcriptional delay [nuc] (nIL33RNA1) => IL33 transcriptional delay [nuc] (nIL33RNA2)
   rate = nuc * il33rna_delay * nIL33RNA1
43. IL33 transcriptional delay: IL33 transcriptional delay [nuc] (nIL33RNA2) => IL33 transcriptional delay [nuc] (nIL33RNA3)
   rate = nuc * il33rna_delay * nIL33RNA2
44. IL33 transcriptional delay: IL33 transcriptional delay [nuc] (nIL33RNA3) => IL33 transcriptional delay [nuc] (nIL33RNA4)
   rate = nuc * il33rna_delay * nIL33RNA3
45. IL33 transcriptional delay: IL33 transcriptional delay [nuc] (nIL33RNA4) => IL33 transcriptional delay [nuc] (nIL33RNA5)
   rate = nuc * il33rna_delay * nIL33RNA4
46. IL33 transcriptional delay: IL33 transcriptional delay [nuc] (nIL33RNA5) => IL33 mRNA
   rate = nuc * il33rna_delay * nIL33RNA5
47. CXCL10 mRNA degradation: CXCL10 mRNA => (nothing)
   rate = cyt * CXCL10RNA * cxcl10rna_des
48. FGG mRNA degradation: FGG mRNA => (nothing)
   rate = cyt * FGGRNA * fggrna_des
49. HAMP mRNA degradation: HAMP mRNA => (nothing)
   rate = cyt * HAMPRNA * hamprna_des
50. IL33 mRNA degradation: IL33 mRNA => (nothing)
   rate = cyt * IL33RNA * il33rna_des
51. APCS mRNA degradation: APCS mRNA => (nothing)
   rate = cyt * APCSRNA * apcsrna_des
52. HP mRNA degradation: HP mRNA => (nothing)
   rate = cyt * HPRNA * hprna_des
53. HPX mRNA degradation: HPX mRNA => (nothing)
   rate = cyt * HPXRNA * hpxrna_des

Rules and equations
- IL6 = 0 + (var_il6 - 0) * {0 if time - 0 < 0; otherwise 1}
- ActD = 0 + (0 - 0) * {0 if time - (-10) < 0; otherwise 1}
- Stattic = 0 + (0 - 0) * {0 if time - (-60) < 0; otherwise 1}
- Ruxolitinib = exp(rux_degrade * (loc_rux1 - time)) * (0 + (input_rux1 - 0) * {0 if time - loc_rux1 < 0; otherwise 1}) + exp(rux_degrade * (loc_rux2 - time)) * (0 + (input_rux2 - 0) * {0 if time - loc_rux2 < 0; otherwise 1}) + exp(rux_degrade * (loc_rux3 - time)) * (0 + (input_rux3 - 0) * {0 if time - loc_rux3 < 0; otherwise 1}) + exp(rux_degrade * (loc_rux4 - time)) * (0 + (input_rux4 - 0) * {0 if time - loc_rux4 < 0; otherwise 1})

Parameters
apcsrna_des = 0.00105945 permin; apcsrna_hill = 4.23276; apcsrna_ka = 50.094 nmolperLmin; apcsrna_pro = 0.00139461 aupermin; cxcl10rna_delay = 0.0452294 permin; cxcl10rna_des = 0.0452053 permin; cxcl10rna_hill = 9.7495; cxcl10rna_ka = 142.757 nmolperLmin; cxcl10rna_pro = 5.68609 aupermin; f_pstat3_imp = 4.97119; fggrna_delay = 0.120779 permin; fggrna_des = 0.00770737 permin
fggrna_hill = 3.93695; fggrna_ka = 49.1556 nmolperLmin; fggrna_pro = 0.235606 aupermin; gp130_act_jak1 = 0.537 permin; gp130_deg = 0.00380769 permin; gp130_pro = 0.00240481 nmolperLmin; hamprna_des = 0.000212368 permin; hamprna_hill = 3.25698; hamprna_ka = 47.3205 nmolperLmin; hamprna_pro = 0.00302893 aupermin; hprna_delay = 0.00118455 permin; hprna_des = 0.00119832 permin
hprna_hill = 2.81631; hprna_ka = 50.4699 nmolperLmin; hprna_pro = 0.0598371 aupermin; hpxrna_delay = 0.000372611 permin; hpxrna_des = 0.000372966 permin; hpxrna_hill = 1.31086; hpxrna_pro = 0.000236742; il33rna_delay = 0.134323 permin; il33rna_des = 0.00109588 permin; il33rna_hill = 1.76119; il33rna_pro = 3.43137e-05; input_rux1 = 500 nmolperL
input_rux2 = 187 nmolperL; input_rux3 = 187 nmolperL; input_rux4 = 0 nmolperL; jak1_act_basal = 0.00431296 permin; jak1_act_il6 = 0.00907595 perminngpermL; jak1_gp130_dea = 0.0781686 permin; jak1_inh_ruxolitinib = 0.00602315 pernmolperL; loc_rux1 = 0 60*second; loc_rux2 = 480 60*second; loc_rux3 = 960 60*second; loc_rux4 = 1440 60*second; rux_degrade = 0.000970641 permin
scale_apcs_qpcr_braun_calibration_hep_2014_01_27_IL6DR_24h_Replicate1 = 458.233; scale_cxcl10_qpcr_braun_calibration_hep_2011_06_06_qPCR_140109_IL6DR_1h_CXCL10 = 275.244; scale_fgg_qpcr_braun_calibration_hep_2014_01_13_IL6DR_6h_Replicate1 = 22.8776; scale_hamp_qpcr_braun_calibration_hep_2014_01_13_IL6DR_6h_Replicate1 = 3.94026; scale_hp_qpcr_braun_calibration_hep_2014_01_27_IL6DR_24h_Replicate1 = 17.6147; scale_hpx_qpcr_braun_calibration_hep_2014_01_27_IL6DR_24h_Replicate1 = 1.25383; scale_il33_qpcr_braun_calibration_hep_2014_01_13_IL6DR_6h_Replicate1 = 1.46668; scale_pgp130_wb_bohl_hep_2005_07_26_Pulse5min = 7.91984; scale_socs3_qpcr_braun_hep_2013_07_08_qPCR_Socs3_Stat3 = 62.0532; socs3_assoc = 0.0193431 perminnmolperL; socs3_des = 0.448649 permin; socs3_pro = 1.6978 permin
socs3rna_delay = 0.303942 permin; socs3rna_des = 0.303905 permin; socs3rna_hill = 1.7133; socs3rna_pro = 0.00170008; stat3_act_gp130 = 0.411551 perminnmolperL; stat3_exp = 1.97083 permin; stat3_imp = 0.0593611 permin; stat3_inh_socs3 = 0.618868 pernmolperL; stat3_inh_stattic = 0.100364 perumolperL; var_il6 = 40